Gamma-Hexachlorocyclohexane degradation in an organism that the file does not name
Subsystem of OptFlux repository model iVW583, a genome-scale metabolic model of an organism that the file does not name. It holds 8 reactions and 5 genes.

1. haloalkane dehalogenase, EC 3.8.1.5
   TCCHEX2ENE => CL + TCCHEX2ENEOL  (cytoplasm)
   Genes: Contig1803.orf7

2. haloalkane dehalogenase, EC 3.8.1.5
   TCCHEX2ENEOL => CL + TCCHEX2ENE2OL  (cytoplasm)
   Genes: Contig1803.orf7

3. carboxymethylenebutenolidase, EC 3.1.1.45
   2CLCMBUT => CLOHEX  (cytoplasm)
   Genes: Contig2007.orf3

4. carboxymethylenebutenolidase, EC 3.1.1.45
   CMBUT => MALEYLAC  (cytoplasm)
   Genes: Contig2007.orf3

5. carboxymethylenebutenolidase, EC 3.1.1.45
   2CLCMBUT => CLOHEX  (cytoplasm)
   Genes: Contig2130.orf5

6. carboxymethylenebutenolidase, EC 3.1.1.45
   CMBUT => MALEYLAC  (cytoplasm)
   Genes: Contig2130.orf5

7. unspecific monooxygenase, EC 1.14.14.1
   PARATHION => H2S + PARAOXON  (cytoplasm)
   Genes: Contig1727.orf3

8. unspecific monooxygenase, EC 1.14.14.1
   PARATHION => H2S + PARAOXON  (cytoplasm)
   Genes: Contig1971.orf9

Genes: Contig1803.orf7, Contig2007.orf3, Contig2130.orf5, Contig1727.orf3, Contig1971.orf9